Proposed hypothesis of Wnt-Rb interactions in response to treatment of neoplastic colonic cells by butyrate/histone deacetylase inhibitors (HDACis)
Hypothesis: Retinoblastoma protein inactivation mediates effects of histone deacetylase inhibitor-induced Wnt hyperactivation in colorectal cancer cells. Michael Bordonaro. J Cancer. 2020;11(3):668-677. PMC6959039, F2

Proposed hypothesis of Wnt-Rb interactions in response to treatment of neoplastic colonic cells by butyrate/histone deacetylase inhibitors (HDACis). Exposure to butyrate and other clinically relevant histone deacetylase inhibitors represses cell cycle progression and upregulate Wnt activity in neoplastic colonic cells; hyperactivated Wnt signaling contributes to enhanced apoptosis (and to repressed cell proliferation). This manuscript posits that the apoptosis induced by butyrate/histone deacetylase inhibitors affects those cells that do not immediately undergo cell cycle arrest and thus progress through the G1 to S transition (which includes the inactivation of Rb by phosphorylation). The combination of hyperactivated Wnt signaling and inactivated Rb induces apoptosis of cells mediated through energy stress (mTOR/TORC1 activity). This enhancement of apoptosis can be repressed by cell cycle inhibitors that block the G1 to S transition and prevent the inactivation of Rb, or by the mTOR inhibitor rapamycin at the level of cellular energy stress. This apoptotic pathway can be promoted by knockdown of Rb expression.
